SNRNP25: pathway-derived functional interactions
Reactome functional interaction network. Organism: Homo sapiens.

SNRNP25 is functionally linked, without direction, to [same complex, shared input] DDX23, DDX42, EFTUD2, GTF2F1, GTF2F2, NCBP1, NCBP2, POLR2A, POLR2B, POLR2C, POLR2D, POLR2E, POLR2F, POLR2G, POLR2H, POLR2I, POLR2J, POLR2K, POLR2L, PRPF6, PRPF8, RNPC3, SF3B1, SF3B2, SF3B3, SF3B4, SF3B5, SF3B6, SNRNP200, SNRNP40, SNRPB, SNRPD1, SNRPD2, SNRPD3, SNRPE, SNRPF, SNRPG, SRSF1, SRSF2, SRSF6, SRSF7, TXNL4A, ZCRB1, ZMAT5, ZRSR2.
SNRNP25 is functionally linked, without direction, to [same complex] PDCD7, SNRNP35, SNRNP48, YBX1.